Text mining of the figure suggests these Homo sapiens genes: ABCD1, TRA, TNFRSF9, TYRP1

Caption: Schematic representation of IAA biosynthetic pathways in R. fascians and other plant-associated bacteria. Numbered arrows: 1, the IPyA pathway; 2, the tryptophan side chain oxidation pathway; 3, the TRA pathway; 4, the IAM pathway; 5, the IAN pathway. The IAA pathway in R. fascians is indicated by continuous lines. (The diagram follows the example set in references and ).
Paper: Biosynthesis of Auxin by the Gram-Positive Phytopathogen Rhodococcus fascians Is Controlled by Compounds Specific to Infected Plant Tissues. Olivier Vandeputte, et al. Appl Environ Microbiol. 2005 Mar;71(3):1169-1177. PMC1065166, FIG. 6
Pathway figure: Schematic representation of IAA biosynthetic pathways in R
